Pathway: L-lysine biosynthesis via DAP pathway
Organism: Shewanella sediminis (strain HAW-EB3)

Class: Amino-acid biosynthesis

Sub-pathway: (S)-tetrahydrodipicolinate from L-aspartate
Step 4 of 4: 4-hydroxy-tetrahydrodipicolinate reductase, gene dapB (Ssed_3405), UniProt A8FYT6, EC 1.17.1.8
  (S)-2,3,4,5-tetrahydrodipicolinate + NAD(+) + H2O = (2S,4S)-4-hydroxy-2,3,4,5-tetrahydrodipicolinate + NADH + H(+) [RHEA:35323]
  (S)-2,3,4,5-tetrahydrodipicolinate + NADP(+) + H2O = (2S,4S)-4-hydroxy-2,3,4,5-tetrahydrodipicolinate + NADPH + H(+) [RHEA:35331]
  Location: Cytoplasm
  Function: Catalyzes the conversion of 4-hydroxy-tetrahydrodipicolinate (HTPA) to tetrahydrodipicolinate.
  Evidence for the pathway: by sequence model

Sub-pathway: LL-2,6-diaminopimelate from (S)-tetrahydrodipicolinate (succinylase route)
Step 1 of 3: 2,3,4,5-tetrahydropyridine-2,6-dicarboxylate N-succinyltransferase, gene dapD (Ssed_3164), UniProt A8FY45, EC 2.3.1.117
  (S)-2,3,4,5-tetrahydrodipicolinate + succinyl-CoA + H2O = (S)-2-succinylamino-6-oxoheptanedioate + CoA [RHEA:17325]
  Location: Cytoplasm
  Evidence for the pathway: by sequence model
Step 3 of 3: Succinyl-diaminopimelate desuccinylase, gene dapE (Ssed_2418), UniProt A8FW04, EC 3.5.1.18
  N-succinyl-(2S,6S)-2,6-diaminopimelate + H2O = (2S,6S)-2,6-diaminopimelate + succinate [RHEA:22608]
  Cofactors: Zn(2+), Co(2+)
  Evidence for the pathway: by sequence model

Sub-pathway: DL-2,6-diaminopimelate from LL-2,6-diaminopimelate
Step 1 of 1: Diaminopimelate epimerase, gene dapF (Ssed_4129), UniProt A8G0W0, EC 5.1.1.7
  (2S,6S)-2,6-diaminopimelate = meso-2,6-diaminopimelate [RHEA:15393]
  Location: Cytoplasm
  Function: Catalyzes the stereoinversion of LL-2,6-diaminopimelate (L,L-DAP) to meso-diaminopimelate (meso-DAP), a precursor of L-lysine and an essential component of the bacterial peptidoglycan.
  Evidence for the pathway: by sequence model
